SPDEF (Homo sapiens): relations recorded in Comparative Toxicogenomics Database
Gene-to-gene relations here were derived automatically, often by joining two papers through a shared chemical. They need not mean that one gene acts on the other.

SPDEF has its expression controlled by IL13; SLC26A9 [PMID 35072516]; TGFB1 [PMID 30165855].
SPDEF is affected by 17beta-estradiol [PMID 30165855, 31614463]; 17beta-hydroxy-5alpha-androstan-3-one [PMID 29581250]; CGP 52608 [PMID 28238834]; Fidarestat [PMID 21203431]; N(alpha)-methyl-L-tryptophan [PMID 31054353]; Resveratrol [PMID 19167446]; antimycin A [PMID 33512557]; azoxystrobin [PMID 33512557]; benzo[a]pyrene [PMID 27901495]; bisphenol A [PMID 31601247]; coumestrol [PMID 19167446]; deguelin [PMID 33512557]; fenpyroximate [PMID 33512557]; fulvestrant [PMID 31601247]; genistein [PMID 15378649, 32186404]; gold molecular entity [PMID 34973136]; hydralazine [PMID 17183730]; oxalate [PMID 35072516]; picoxystrobin [PMID 33512557]; propanal [PMID 26079696]; pyrimidifen [PMID 33512557]; rotenone [PMID 33512557]; silicon dioxide [PMID 25895662, 34973136]; tebuconazole [PMID 30458266]; tebufenpyrad [PMID 33512557].
SPDEF is affected by thifluzamide [PMID 33512557]; titanium dioxide [PMID 34973136]; valproic acid [PMID 17183730, 29154799].
SPDEF is in a complex with RORA.